Pathway figure: Drosophila and vertebrate patched orthologs share a similar cis-regulatory architecture and gene regulatory strategy
Paper: An ancient yet flexible cis-regulatory architecture allows localized Hedgehog tuning by patched/Ptch1. David S Lorberbaum, et al. eLife. 2016;5:e13550. PMC4887206, F6
Candidate Homo sapiens genes, from OCR of the figure and alias matching: MB, FANCE, CTCF, GLI2, GLI3, SAG

Caption: (A) X-gal-stained E10.5 mouse embryos carrying novel Ptch1 enhancers as transient-transgenic lacZ reporters () are shown above a map of the mouse Ptch1 region. Known Ptch1 enhancers (; ) are shown as cartoons. Red boxes along the gene locus schematic represent Gli1 occupancy in neural progenitors near Ptch1 (as identified by ChIP-seq; ). (B) ChIP-seq of Gli2 and Gli3 near Ptch1. Red arrowheads highlight tissue-specific Gli binding. (C) ChIP-seq shows H3K27me3 is enriched at the proximal promoter but reduced upon pathway stimulation, consistent with relief of Polycomb-mediated repression. (D) Left, summary of the ptc response to Hh in the Drosophila embryonic ectoderm. Multiple Hh-responsive enhancers combine Ci/Gli sites (red bands) and tissue-specific inputs (colored bands), generating overlapping subsets of the embryonic ptc response which are integrated and amplified by the promoter-proximal region, resulting in a complete segment-polarity stripe pattern (top). The promoter-proximal region also generates the basal signal-independent ptc expression (bottom, purple). Right, summary of the Hh response of ptc in the wing disc. A large battery of tissue-specific Gli-responsive enhancers, driving wing stripes of different widths, intensities, and dorso-ventral extents, interact with a Polycomb/Trithorax-bound promoter-proximal region to provide a complete wing stripe pattern (top). The PRE-containing promoter-proximal region also produces signal-independent ptc expression in the anterior (bottom, purple). Identification of flanking CTCF insulator sites for both fly and mouse patched were determined using ChIP-seq and ChIP-CHIP analyses available from the UCSC genome browser and modENCODE databases ().DOI: http://dx.doi.org/10.7554/eLife.13550.01810.7554/eLife.13550.019Figure 6—source data 1.Mouse Ptch1 enhancer coordinates.Sequence coordinates, corresponding to the mm9 build of the Mus musculus genome, are provided for all enhancers tested as lacZ reporters in E10.5 mouse embryos in . Enhancers are named for their position relative to the Ptch1 promoter. References are provided for previously published enhancers.DOI: http://dx.doi.org/10.7554/eLife.13550.019
